Pathway figure: Canonical pathways by IPA: antigen presentation pathway in the NC vs
Paper: Genomic data on breast cancer transcript profile modulation by 17beta-hydroxysteroid dehydrogenase type 1 and 17-beta-estradiol. Juliette A. Aka, et al. Data Brief. 2016 Dec;9:1000-1012. PMC5122694, F2
Possible Homo sapiens genes, matched automatically to the figure's text: CD4, ALB, CALR, IFNG

Caption: Canonical pathways by IPA: antigen presentation pathway in the NC vs. si17B1 contrast.
